A KEGG ortholog group

Functional classification
KEGG Orthology (KO) > Not Included in Pathway or Brite > Unclassified: metabolism > Enzymes with EC numbers
Enzymes > 4. Lyases > 4.2  Carbon-oxygen lyases > 4.2.1  Hydro-lyases > 4.2.1.95  this ortholog

Name of this ortholog: kievitone hydratase
KEGG ortholog K20613
Symbol: KHS
EC: 4.2.1.95

References
Li D et al. The Fusarium solani gene encoding kievitone hydratase, a secreted enzyme that catalyzes detoxification of a bean phytoalexin. Mol Plant Microbe Interact 8:388-97 (1995) PMID:7655061
